Organism: Homo sapiens

Regulation collected from pathway and interaction resources:
- MYC (Myc proto-oncogene protein) activates [this gene product] [SPIKE; PMID 17093053]

Intercellular roles and location: intracellular, transmembrane

Target: PARL
Identifier: Q9H300
Protein name: Presenilin-associated rhomboid-like protein, mitochondrial